Temporal proteomic analyses of human lung cells distinguish high pathogenicity influenza viruses and coronaviruses from low pathogenicity viruses
Temporal proteomic analyses of human lung cells distinguish high pathogenicity influenza viruses and coronaviruses from low pathogenicity viruses. Mahamud-ur Rashid, et al. Front Microbiol. 2022;13:994512. PMC9589293, F4

Top MRC-5 pathways affected by OC43 infection at 48 hpi. Proteins and their levels of dysregulation were uploaded into Ingenuity Pathway Analysis (IPA) and top pathways constructed. (A) The “lipid metabolism, molecular transport, and small molecule biochemistry” network. (B) The “cell death and survival, humoral immune response, and inflammatory response” network. Only the top two networks are shown. Additional networks, and their associated proteins, are listed in . Protein levels at 12 and 24 hpi were overlaid onto these pathways (smaller diagrams at right). Upregulated proteins depicted in red, downregulated in green, insignificantly regulated in gray, direct interactions shown with solid lines, and indirect interactions depicted with dashed lines. Molecular types as indicated in key.

Text mining of the figure suggests these Homo sapiens genes: CYGB, HBA1, HBA2, GSTM2, MSMO1, DYRK3, PLAT, MOK, FOSL1, CD59, SMAD2, SMAD3, ACLY, G6PD, DDAH2, PLIN2, FADS2, SLC6A6, TMEM119, CHAT
Text mining of the figure suggests these Mus musculus genes: Cygb, Gstm2, Msmo1, Sod2, Dyrk3, Plat, Mok, Fosl1, Smad2, Smad3, Acly, Ddah2, pr, Plin2, Fads2, Slc6a6, Tmem119, Chat, pn, pk, te, cy
